MNXR121279: reaction in the MetaNetX namespace

Reaction: GTP (MNXM1103553) + an [RNA ligase]-L-histidine (MNXM163735) = diphosphate (MNXM11) + an [RNA ligase]-Ntau-(5'-guanosyl-phosphono)-L-histidine (MNXM163711)
Mass and charge balanced.
Compounds:
- GTP (MNXM1103553; chebi:37565), C10H12N5O14P3, charge -4, SMILES NC1=NC2=C(N=CN2[C@@H]2O[C@H](COP(=O)([O-])OP(=O)([O-])OP(=O)([O-])[O-])[C@@H](O)[C@H]2O)C(=O)N1
- an [RNA ligase]-L-histidine (MNXM163735; metacycM:RNA-Ligase-L-histidine), C6H7N3O*2, charge 0, SMILES [*]N[C@@H](CC1=CNC=N1)C([*])=O
- diphosphate (MNXM11; chebi:33019), HO7P2, charge -3, SMILES [H]OP(=O)([O-])OP(=O)([O-])[O-]
- an [RNA ligase]-Ntau-(5'-guanosyl-phosphono)-L-histidine (MNXM163711; metacycM:RNA-Ligase-L-histidine-guanylate), C16H18N8O8P*2, charge -1, SMILES [*]N[C@@H](CC1=CN(P(=O)([O-])OC[C@H]2O[C@@H](N3C=NC4=C3N=C(N)NC4=O)[C@H](O)[C@@H]2O)C=N1)C([*])=O

The same reaction in each source database:
- MetaCyc RXN-17935: GTP + an [RNA ligase]-L-histidine => an [RNA ligase]-Ntau-(5'-guanosyl-phosphono)-L-histidine + diphosphate
